EAF3 (SGD:S000006227)
Organism: Saccharomyces cerevisiae S288C
Type: Gene Ontology causal activity model

Annotated activities:
- EAF3 acts in DNA repair [direct assay: PMID 16135807]
- EAF3 acts in regulation of transcription by RNA polymerase II [mutant phenotype: PMID 11036083]
- EAF3 acts in negative regulation of antisense RNA transcription [mutant phenotype: PMID 21248844]
- EAF3 acts in transcription elongation by RNA polymerase II [genetic interaction: PMID 19948887]
- EAF3 acts in regulation of DNA-templated DNA replication initiation [mutant phenotype: PMID 19417103]
- EAF3 acts in regulation of RNA stability [mutant phenotype: PMID 31694990]
- EAF3 acts in negative regulation of DNA-templated transcription [mutant phenotype: PMID 16364921]
Other statements:
- EAF3 (part of NuA4 histone acetyltransferase complex) [direct assay: PMID 15485911]
- EAF3 (part of Rpd3S complex) [direct assay: PMID 16286008]
- EAF3 (part of histone acetyltransferase complex) [direct assay: PMID 11036083]